cited4b (ZFIN:ZDB-GENE-030425-5)
GO-CAM causal activity model. Organism: Danio rerio.

Annotated activities:
- cited4b acts causally upstream of or within muscle cell differentiation [mutant phenotype: PMID 23789100]